A biochemical reaction

Equation:
L-Lysine + NAD+ + H2O <=> L-2-Aminoadipate 6-semialdehyde + NADH + Ammonia + H+

Compounds:
- H2O (C00001, H2O)
- NAD+ (C00003, C21H28N7O14P2)
- NADH (C00004, C21H29N7O14P2)
- Ammonia (C00014, NH3)
- L-Lysine (C00047, C6H14N2O2)
- H+ (C00080, H)
- L-2-Aminoadipate 6-semialdehyde (C04076, C6H11NO3)

Substrate-product pairs:
- NAD+ / NADH (RC00001)
- L-Lysine / L-2-Aminoadipate 6-semialdehyde (RC00062)

Pathways:
- Tropane, piperidine and pyridine alkaloid biosynthesis (map00960)
- Metabolic pathways (map01100)

The reaction described above: L-lysine:NAD+ 6-oxidoreductase (deaminating)
KEGG reaction R00446

Enzymes:
- lysine 6-dehydrogenase (EC 1.4.1.18)

Orthologs:
- lysine 6-dehydrogenase (lysDH, K19064)

Comment:
- first step of two-step reaction (see R10054, R00446+R02317)

Cross-references:
- RHEA: 25120
